6-(L-threonyl)-2-acetamido-2-deoxy-beta-uronatemannosyl-(1->4)-2,3-diacetamido-2,3-dideoxy-beta-D-uronateglucosyl-(1->3)-N-acetyl-alpha-D-glucosaminyl-(C55 omega-saturated dolichyl phosphate) (cpd31689) in ModelSEED biochemistry

formula C85H137N5O23P, charge -3, mass 1628.011; SMILES CC(=O)N[C@@H]1[C@@H](NC(C)=O)[C@H](O[C@H]2[C@H](O)[C@@H](CO)O[C@H](OP(=O)([O-])OCCC(C)CC/C=C(/C)CC/C=C(/C)CC/C=C(/C)CC/C=C(/C)CC/C=C(/C)CC/C=C(/C)CC/C=C(/C)CC/C=C(\C)CC/C=C(\C)CCCC(C)C)[C@@H]2NC(C)=O)O[C@H](C(=O)[O-])[C@H]1O[C@@H]1O[C@H](C(=O)N[C@H](C(=O)[O-])[C@@H](C)O)[C@@H](O)[C@H](O)[C@H]1NC(C)=O; InChIKey JOLCRYASIXNYAW-KKCXFMQFSA-K

MetaCyc CPD-17862

Formed in:
- L-Threonine + 2-acetamido-2-deoxy-beta-uronatemannosyl-(beta1->4)-2,3-diacetamido-2,3-dideoxy-beta-D-uronateglucosyl-(1->3)-N-acetyl-alpha-D-glucosaminyl-(C55 omega-saturated dolichyl phosphate) <=> H2O + 6-(L-threonyl)-2-acetamido-2-deoxy-beta-uronatemannosyl-(1->4)-2,3-diacetamido-2,3-dideoxy-beta-D-uronateglucosyl-(1->3)-N-acetyl-alpha-D-glucosaminyl-(C55 omega-saturated dolichyl phosphate) (rxn47927)
- H2O [inside] + ATP [inside] + 6-(L-threonyl)-2-acetamido-2-deoxy-beta-uronatemannosyl-(1->4)-2,3-diacetamido-2,3-dideoxy-beta-D-uronateglucosyl-(1->3)-N-acetyl-alpha-D-glucosaminyl-(C55 omega-saturated dolichyl phosphate) [inside] => ADP [inside] + Phosphate [inside] + H+ [inside] + 6-(L-threonyl)-2-acetamido-2-deoxy-beta-uronatemannosyl-(1->4)-2,3-diacetamido-2,3-dideoxy-beta-D-uronateglucosyl-(1->3)-N-acetyl-alpha-D-glucosaminyl-(C55 omega-saturated dolichyl phosphate) [outside] (rxn59306)
Consumed in:
- Protein-L-Asparagine + 6-(L-threonyl)-2-acetamido-2-deoxy-beta-uronatemannosyl-(1->4)-2,3-diacetamido-2,3-dideoxy-beta-D-uronateglucosyl-(1->3)-N-acetyl-alpha-D-glucosaminyl-(C55 omega-saturated dolichyl phosphate) <=> H+ + omega-saturated C55 dolichol phosphate + N-Glycoprotein-M-voltae (rxn47292)